ZNF14: pathway-derived functional interactions
Reactome functional interaction network. Organism: Homo sapiens.

ZNF14 is functionally linked, without direction, to [same complex, shared input] ESR2, SMARCA4, SMARCB1, SMARCE1.